Pentose and glucuronate interconversion in Bacteroides thetaiotaomicron (strain ATCC 29148 / DSM 2079 / JCM 5827 / CCUG 10774 / NCTC 10582 / VPI-5482 / E50)

Class: Carbohydrate metabolism

Member: Altronate oxidoreductase, gene uxaB (BT_0825), UniProt Q8A9J0, EC 1.1.1.58
  D-altronate + NAD(+) = keto-D-tagaturonate + NADH + H(+) [RHEA:17813]
  Evidence for the pathway: by sequence model
Member: Uronate isomerase, gene uxaC (BT_0823), UniProt Q8A9J2, EC 5.3.1.12
  D-glucuronate = D-fructuronate [RHEA:13049]
  aldehydo-D-galacturonate = keto-D-tagaturonate [RHEA:27702]
  Evidence for the pathway: by sequence model
Member: Mannonate dehydratase, gene uxuA (BT_1432), UniProt Q8A7U2, EC 4.2.1.8
  D-mannonate = 2-dehydro-3-deoxy-D-gluconate + H2O [RHEA:20097]
  Cofactors: Fe(2+), Mn(2+)
  Function: Catalyzes the dehydration of D-mannonate.
  Evidence for the pathway: by sequence model
